MetaCyc pathway: superpathway of melatonin degradation

14 reactions in ModelSEED biochemistry, ordered through shared intermediates.

1. rxn21357 | melatonin 6-hydroxylase | O2 + Melatonin + Reduced-Flavoproteins <=> H2O + H+ + 6-Hydroxymelatonin + Oxidized-Flavoproteins | EC 1.14.14.1
2. rxn21358 | melatonin O-demethylase | O2 + Melatonin + Reduced-Flavoproteins <=> H2O + Formaldehyde + H+ + N-Acetylserotonin + Oxidized-Flavoproteins | EC 1.14.14.1
3. rxn21361 | N-acetylserotonin UDP-glucuronosyltransferase | UDPglucuronate + N-Acetylserotonin => UDP + H+ + N-acetyl-5-hydroxytryptamine glucuronide | EC 2.4.1.17; dG'0 -16.3 +/- 0.6 kcal/mol (eQuilibrator)
4. rxn21359 | 6-hydroxymelatonin sulfotransferase | Adenosine 3-5-bisphosphate + H+ + 6-hydroxymelatonin sulfate ester => 3-phosphoadenylylsulfate + 6-Hydroxymelatonin | EC 2.8.2.1
5. rxn21360 | N-acetylserotonin sulfotransferase | Adenosine 3-5-bisphosphate + H+ + N-acetyl-5-hydroxytryptamine sulfate => 3-phosphoadenylylsulfate + N-Acetylserotonin | EC 2.8.2.1
6. rxn21367 | melatonin deacetylase | H2O + Melatonin <=> Acetate + 5-MeOT | dG'0 -1.9 +/- 0.5 kcal/mol (eQuilibrator)
7. rxn21368 | 5-methoxytryptamine oxidase | H2O + O2 + 5-MeOT => NH3 + H2O2 + 5-methoxyindoleacetaldehyde | EC 1.4.3.4
8. rxn21369 | 5-methoxyindoleacetaldehyde dehydrogenase | H2O + Acceptor + 5-methoxyindoleacetaldehyde <=> 5-Methoxyindoleacetate + Donor-H2
9. rxn21372 | N1-acetyl-N2-formyl-5-methoxykynuramine synthase | H2O2 + Melatonin => 2 H+ + Formyl-N-acetyl-5-methoxykynurenamine
10. rxn21374 | N1-acetyl-N2-formyl-5-methoxykynuramine formamidase | H2O + Formyl-N-acetyl-5-methoxykynurenamine => Formate + H+ + AMK
11. rxn42084 | unnamed reaction | O2 + Melatonin + Reduced flavin <=> H2O + H+ + 6-Hydroxymelatonin + Flavin
12. rxn43948 | N1-acetyl-N2-formyl-5-methoxykynuramine synthase | 2 H2O2 + Melatonin => 2 H2O + Formyl-N-acetyl-5-methoxykynurenamine
13. rxn48445 | unnamed reaction | O2 + Melatonin + Reduced flavin <=> H2O + Formaldehyde + H+ + N-Acetylserotonin + Flavin
14. rxn21370 | 5-methoxyindoleacetaldehyde reductase | 5-methoxyindoleacetaldehyde + Donor-H2 <=> Acceptor + 1H-indole-3-ethanol, 5-methoxy-

Classes: Hormone Degradation; Degradation/Utilization/Assimilation

Contains: melatonin degradation I; melatonin degradation II; melatonin degradation III